KCNH6: pathway-derived functional interactions
Reactome functional interaction network. Organism: Homo sapiens.

- KCNH6 is functionally linked, without direction, to [same complex] KCNAB1, KCNAB2, KCNAB3.